Reaction: 8-Amino-7-oxononanoate + S-Adenosylmethioninamine <-> 7,8-Diaminononanoate + S-Adenosyl-3-methylthiopropanal (SABIO-RK)

Escherichia coli: adenosylmethionine---8-amino-7-oxononanoate transaminase (EC 2.6.1.62), bioA (P12995). Source: Conserved and nonconserved residues in the substrate binding site of 7,8-diaminopelargonic acid synthase from Escherichia coli are essential for catalysis (PMID 14756557).
  - 8-Amino-7-oxononanoate + S-Adenosylmethioninamine => 7,8-Diaminononanoate + S-Adenosyl-3-methylthiopropanal; recombinant; pH 9, 22 °C; concentration(7,8-Diaminononanoate) 5e-06 to 7.5e-05 M, concentration(unknown compound) 1e-06 to 2e-06 M, Km(7,8-Diaminononanoate) 1e-06 ± 1e-07 M, rate const. 0.79 ± 0.01 s^-1, Km(S-Adenosylmethioninamine) 0.00075 ± 0.00019 M, concentration(S-Adenosylmethioninamine) 5e-05 to 0.002 M, rate const. 0.016 ± 0.002 s^-1
  - 8-Amino-7-oxononanoate + S-Adenosylmethioninamine => S-Adenosyl-3-methylthiopropanal + 7,8-Diaminononanoate